OptFlux repository model iAC560: *Transport, Peroxisomal
Organism: Leishmania major strain Friedlin
70 reactions.

reaction | equation | compartment | EC | gene rule | PMID
1,3-diphosphoglycerate transport, cytosol to glycosome | 3 Phospho D glyceroyl phosphate [cytosol] <=> 3 Phospho D glyceroyl phosphate [glycosome] | several | - | - | -
1ag3p LM transport | 1 Acyl sn glycerol 3 phosphate L major [cytosol] <=> 1 Acyl sn glycerol 3 phosphate L major [glycosome] | several | - | - | -
3-Phospho-D-glycerate transport, glycosome to cytosol | 3 Phospho D glycerate [glycosome] <=> 3 Phospho D glycerate [cytosol] | several | - | - | -
5c2pcoa transport | 5 Carboxy 2 pentenoyl CoA [glycosome] <=> 5 Carboxy 2 pentenoyl CoA [cytosol] | several | - | - | -
6-Phospho-D-gluconate transport glycosome | 6 Phospho D gluconate [cytosol] <=> 6 Phospho D gluconate [glycosome] | several | - | - | -
adenosine transport | Adenosine [cytosol] <=> Adenosine [glycosome] | several | - | - | -
alincoa transport | alpha Linoyl CoA n C1839 12 15CoA [cytosol] <=> alpha Linoyl CoA n C1839 12 15CoA [glycosome] | several | - | - | -
arginine transport | L Arginine [cytosol] <=> L Arginine [glycosome] | several | - | - | -
L-asparagine transport glycosome | L Asparagine [cytosol] <=> L Asparagine [glycosome] | several | - | - | -
L-aspartate transport glycosome | L Aspartate [cytosol] <=> L Aspartate [glycosome] | several | - | - | -
c2m26dcoa transport | cis 2 Methyl 5 isopropylhexa 2 5 dienoyl CoA [cytosol] <=> cis 2 Methyl 5 isopropylhexa 2 5 dienoyl CoA [glycosome] | several | - | - | -
CO2 peroxisomal transport | CO2 [cytosol] <=> CO2 [glycosome] | several | - | - | -
CoA transporter | CoA [cytosol] <=> CoA [glycosome] | several | - | - | -
dTDPgal transport glycosomal | dTDP galactose [cytosol] <=> dTDP galactose [glycosome] | several | - | - | -
dTDPglc transport glycosomal | dTDPglucose [cytosol] <=> dTDPglucose [glycosome] | several | - | - | -
D-erythrose 4-phosphate glycosomal transport via diffusion | D Erythrose 4 phosphate [cytosol] <=> D Erythrose 4 phosphate [glycosome] | several | - | - | -
Fructose-6-phosphate transport glycosome/cytosol | D Fructose 6 phosphate [cytosol] <=> D Fructose 6 phosphate [glycosome] | several | - | - | -
Farnesyl diphosphate transport glycosome | Farnesyl diphosphate [cytosol] <=> Farnesyl diphosphate [glycosome] | several | - | - | -
Fructose transport glycosome/cytosol | D Fructose [cytosol] <=> D Fructose [glycosome] | several | - | - | -
glucose 6-phosphate transport glycosomal | beta D glucose 6 phosphate [cytosol] <=> beta D glucose 6 phosphate [glycosome] | several | - | - | -
GAL1P transport glycosomal | alpha D Galactose 1 phosphate [cytosol] <=> alpha D Galactose 1 phosphate [glycosome] | several | - | - | -
D-Galactose transport glycosomal | D Galactose [cytosol] <=> D Galactose [glycosome] | several | - | - | -
D-glucosamine 6-phosphate transport glycosomal | D Glucosamine 6 phosphate [cytosol] <=> D Glucosamine 6 phosphate [glycosome] | several | - | - | -
Glyceraldehyde-3-phosphate transport, cytosol to glycosome | Glyceraldehyde 3 phosphate [cytosol] <=> Glyceraldehyde 3 phosphate [glycosome] | several | - | - | -
alpha-glucose transport, glycosomal | alpha D glucose [cytosol] <=> alpha D glucose [glycosome] | several | - | - | -
beta-glucose transport, glycosomal | beta D glucose [cytosol] <=> beta D glucose [glycosome] | several | - | - | -
glincoa transport | gamma Linoyl CoA n C1836 9 12CoA [cytosol] <=> gamma Linoyl CoA n C1836 9 12CoA [glycosome] | several | - | - | -
glycerol-3-phosphate transport, glycosomal | sn Glycerol 3 phosphate [cytosol] <=> sn Glycerol 3 phosphate [glycosome] | several | - | - | -
glycerol transport, glycosomal | Glycerol [cytosol] <=> Glycerol [glycosome] | several | - | - | -
gthox transport | Oxidized glutathione [cytosol] <=> Oxidized glutathione [glycosome] | several | - | - | -
gthrd transport | Reduced glutathione [cytosol] <=> Reduced glutathione [glycosome] | several | - | - | -
Hydroxymethylglutaryl-CoA reversible glycosomal transport | Hydroxymethylglutaryl CoA [glycosome] <=> Hydroxymethylglutaryl CoA [cytosol] | several | - | - | -
Hypoxanthine reversible transport glycosomal | Hypoxanthine [cytosol] <=> Hypoxanthine [glycosome] | several | - | - | -
Inosine reversible transport glycosomal | Inosine [cytosol] <=> Inosine [glycosome] | several | - | - | -
lac-D glycosome transport | D Lactate [cytosol] <=> D Lactate [glycosome] | several | - | - | -
lincoa transport | Linoleoyl CoA n C1829 12CoA [cytosol] <=> Linoleoyl CoA n C1829 12CoA [glycosome] | several | - | - | -
malate transport, glycosomal | L Malate [glycosome] <=> L Malate [cytosol] | several | - | - | -
man1p transport, glycosomal | D Mannose 1 phosphate [cytosol] <=> D Mannose 1 phosphate [glycosome] | several | - | - | -
D-mannose transport, glycosomal | D Mannose [cytosol] <=> D Mannose [glycosome] | several | - | - | -
O2 transport glycosome | O2 [cytosol] <=> O2 [glycosome] | several | - | - | -
oxaloacetate transport, glycosomal | Oxaloacetate [glycosome] <=> Oxaloacetate [cytosol] | several | - | - | -
olcoa transport | Oleoyl CoA n C1819CoA [cytosol] <=> Oleoyl CoA n C1819CoA [glycosome] | several | - | - | -
orn-L transport | L Ornithine [glycosome] <=> L Ornithine [cytosol] | several | - | - | -
Orotate glycosome transport | Orotate [cytosol] <=> Orotate [glycosome] | several | - | - | -
oxadpcoa transport | 3 Oxoadipyl CoA [cytosol] <=> 3 Oxoadipyl CoA [glycosome] | several | - | - | -
Phosphoenolpyruvate transport, glycosome to cytosol | Phosphoenolpyruvate [cytosol] <=> Phosphoenolpyruvate [glycosome] | several | - | - | -
phosphate peroxisomal transport via proton symport | H [cytosol] + Phosphate [cytosol] <=> H [glycosome] + Phosphate [glycosome] | several | - | - | -
PMTCOA transport | Palmitoyl CoA n C160CoA [cytosol] <=> Palmitoyl CoA n C160CoA [glycosome] | several | - | - | -
PPI glycosome transport | Diphosphate [cytosol] <=> Diphosphate [glycosome] | several | - | - | -
Ribose 5-phosphate exchange, glycosomal | alpha D Ribose 5 phosphate [cytosol] <=> alpha D Ribose 5 phosphate [glycosome] | several | - | - | -
L-ribulose transport glycosomal | L Ribulose [cytosol] <=> L Ribulose [glycosome] | several | - | - | -
D-ribulose transport glycosomal | D Ribulose [cytosol] <=> D Ribulose [glycosome] | several | - | - | -
L-ribulose 5-phosphate transport glycosomal | L Ribulose 5 phosphate [cytosol] <=> L Ribulose 5 phosphate [glycosome] | several | - | - | -
ribulose 5-phosphate transport glycosomal | D Ribulose 5 phosphate [cytosol] <=> D Ribulose 5 phosphate [glycosome] | several | - | - | -
sedoheptulose 7-phosphate isomerase exchange | Sedoheptulose 7 phosphate [cytosol] <=> Sedoheptulose 7 phosphate [glycosome] | several | - | - | -
squalene glycosomal transport | Squalene [glycosome] <=> Squalene [cytosol] | several | - | - | -
strcoa transport | Stearyl CoA n C180CoA [cytosol] <=> Stearyl CoA n C180CoA [glycosome] | several | - | - | -
succinate transporter; glycosomal | Succinate [cytosol] <=> Succinate [glycosome] | several | - | - | -
t2m26dcoa transport | trans 2 Methyl 5 isopropylhexa 2 5 dienoyl CoA [cytosol] <=> trans 2 Methyl 5 isopropylhexa 2 5 dienoyl CoA [glycosome] | several | - | - | -
TAG6P transport glycosomal | D Tagatose 6 phosphate [cytosol] <=> D Tagatose 6 phosphate [glycosome] | several | - | - | -
TAGDP transport glycosomal | D Tagatose 1 6 biphosphate [cytosol] <=> D Tagatose 1 6 biphosphate [glycosome] | several | - | - | -
tdcoa transport | Tetradecanoyl CoA n C140CoA [cytosol] <=> Tetradecanoyl CoA n C140CoA [glycosome] | several | - | - | -
UDPgalactose glycosome transport | UDPgalactose [cytosol] <=> UDPgalactose [glycosome] | several | - | - | -
UDPglucose glycosome transport | UDPglucose [cytosol] <=> UDPglucose [glycosome] | several | - | - | -
UMP glycosome transport | UMP [cytosol] <=> UMP [glycosome] | several | - | - | -
Urea transport | Urea [cytosol] <=> Urea [glycosome] | several | - | - | -
xanthine reversible transport glycosomal | Xanthine [cytosol] <=> Xanthine [glycosome] | several | - | - | -
XMP glycosomal transport | Xanthosine 5 phosphate [cytosol] <=> Xanthosine 5 phosphate [glycosome] | several | - | - | -
D-Xylulose transport glycosomal | D Xylulose [cytosol] <=> D Xylulose [glycosome] | several | - | - | -
xylulose 5-phosphate transport glycosomal | D Xylulose 5 phosphate [cytosol] <=> D Xylulose 5 phosphate [glycosome] | several | - | - | -